One subsystem of OptFlux repository model iAbaylyiV4, a genome-scale metabolic model of Acinetobacter baylyi ADP1: 1 reaction and 1 gene.
The model file names no subsystems; reactions are grouped by the subsystem or pathway that their identifiers have in BiGG, VMH, KEGG or MetaCyc, so a group may be only a fragment of its pathway.

1. 1-phosphofructokinase
   atp + fructose-1-phosphate => fructose-1,6-bisphosphate + adp  (cytosol)
   Genes: pfkB [ACIAD1992]

Subsystem: fructose degradation